Metabolic Interactions in the Gut Microbiome (SBML model, repository sybila/biodivine-boolean-models)

Publication: PMID 26102287

We present a novel methodology to construct a Boolean dynamic model from time series metagenomic information and integrate this modeling with genome-scale metabolic network reconstructions to identify metabolic underpinnings for microbial interactions. We apply this in the context of a critical health issue: clindamycin antibiotic treatment and opportunistic Clostridium difficile infection. Our model recapitulates known dynamics of clindamycin antibiotic treatment and C. difficile infection and predicts therapeutic probiotic interventions to suppress C. difficile infection. Genome-scale metabolic network reconstructions reveal metabolic differences between community members and are used to explore the role of metabolism in the observed microbial interactions. In vitro experimental data validate a key result of our computational model, that B. intestinihominis can in fact slow C. difficile growth.

Compartments: extracellular; cytosol

Species
- Coprobacillus: symbol S_11; in extracellular; fixed. Genus: Coprobacillus Family: Erysipelotrichaceae
- Enterococcus: symbol S_1; in cytosol; initial 0; levels 0-1. Genus: Enterococcus Family: Enterococcaceae Opportunistic Pathogen
- Blautia: symbol S_2; in cytosol; initial 0; levels 0-1. Genus: Blautia Family: Lachnospiraceae Blautia are common gut bacteria and aid in the digestion of complex carbohydrates.
- Lachnospiraceae: symbol S_3; in cytosol; initial 0; levels 0-1. Family: Lachnospiraceae Order: Clostridiales Lachnospiraceae is an common member of the human gut microbiota that degrades complex polysaccharides to short-chain fatty acids.
- Barnesiella: symbol S_4; in cytosol; initial 0; levels 0-1. Genus : Barnesiella Family: Porphyromonadaceae Gram-negative bacteria Barnesiella is usually only found at relatively ow levels in the gut.
- Lachnospiraceae_other : symbol S_5; in cytosol; initial 0; levels 0-1. Family: Lachnospiraceae Order: Clostridiales Lachnospiraceae is an common member of the human gut microbiota that degrades complex polysaccharides to short-chain fatty acids.
- Other: symbol S_6; in cytosol; initial 0; levels 0-1. Refers to microorganisms that are not in the ten most abundant genera in the gut microbiome.
- Clostridium_difficile: symbol S_7; in cytosol; initial 0; levels 0-1. Genus: Clostridium Family: Clostridiaceae Spore-forming, gram-positive bacillus Opportunistic pathogen
- Akkermansia : symbol S_8; in cytosol; initial 0; levels 0-1. Genus: Akkermansia Family: Akkermansiaceae Gram-negative bacteria Akkermansia is one of the most abundant members of the human gut microbiota.
- Enterobacteriaceae: symbol S_9; in cytosol; initial 0; levels 0-1. Family: Enterobacteriaceae Order: Enterobacterales Klebsiella species and Escherichia coli (E. coli) are part of the Enterobacteriaceae family and are commonly found in the gut microbiome.
- Mollicutes: symbol S_10; in cytosol; initial 0; levels 0-1. Class: Mollicutes Phylum: Tenericutes Experiment data on mice gut bacteria indicates that Mollicutes is an abundant member of the gut microbiome.
- Clindamycin : symbol S_12; in cytosol; initial 0; levels 0-1. An antibiotic that is known to be effective against some gram-positive and anaerobic bacteria. The summarized mechanism of action is that it is effective by blocking peptide formation via direct binding to sites on ribosomes, which inhibits cell growth.

Logical rules
- Enterococcus: level 1 if S_9 = 1 or S_10 = 1 or S_2 = 1 or S_7 = 1 or not (S_9 = 1 or S_7 = 1 or S_11 = 1 or S_2 = 1 or S_10 = 1); otherwise 0
   inputs: Enterobacteriaceae (activates), Clostridium_difficile (activates), Coprobacillus (inhibits), Blautia (activates), Mollicutes (activates)
   Blautia, Clostridium_difficile, Enterobacteriaceae, and Mollicutes are positive regulators of Enterococcus. Coprobacillus is a non-dominant inhibitor of Enterococcus.
- Blautia: level 1 if S_11 = 1 and not (S_2 = 1) or S_1 = 1 or S_2 = 1 and not (S_11 = 1) or S_2 = 1; otherwise 0
   inputs: Coprobacillus (dual effect), Enterococcus (activates), Blautia (dual effect)
   Blautia activates itself when Coprobacillus is inactive. Coprobacillus activates Blautia when Blautia is inactive. Enterococcus also activates Blautia.
- Lachnospiraceae: level 1 if S_3 = 1 and not (S_12 = 1) or S_5 = 1 and not (S_12 = 1) or S_6 = 1 and not (S_12 = 1); otherwise 0
   inputs: Lachnospiraceae_other  (activates), Other (activates), Clindamycin  (inhibits), Lachnospiraceae (activates)
   Other, Lachnospiraceae_other, and Lachnospiraceae activate Lachnospiraceae. Clindamycin is a negative regulator of Lachnospiraceae which expresses dominance over Other, Lachnospiraceae_other, and Lachnospiraceae.
- Barnesiella: level 1 if S_5 = 1 and not (S_12 = 1) or S_6 = 1 and not (S_12 = 1) or S_3 = 1 and not (S_12 = 1); otherwise 0
   inputs: Lachnospiraceae_other  (activates), Other (activates), Clindamycin  (inhibits), Lachnospiraceae (activates)
   Other, Lachnospiraceae_other, and Lachnospiraceae activate Barnesiella. Clindamycin is a negative regulator of Barnesiella which expresses dominance over Lachnospiraceae, Lachnospiraceae_other, and Other.
- Lachnospiraceae_other : level 1 if S_3 = 1 and not (S_12 = 1) or S_6 = 1 and not (S_12 = 1) or S_5 = 1 and not (S_12 = 1); otherwise 0
   inputs: Lachnospiraceae_other  (activates), Other (activates), Clindamycin  (inhibits), Lachnospiraceae (activates)
   Other, Lachnospiraceae_other, and Lachnospiraceae are activators of Lachnospiraceae_other. Clindamycin is a negative regulator of Lachnospiraceae_other which expresses dominance over Other, Lachnospiraceae_other, and Lachnospiraceae.
- Other: level 1 if S_6 = 1 and not (S_12 = 1) or S_5 = 1 and not (S_12 = 1) or S_3 = 1 and not (S_12 = 1); otherwise 0
   inputs: Lachnospiraceae_other  (activates), Other (activates), Clindamycin  (inhibits), Lachnospiraceae (activates)
   Other, Lachnospiraceae_other, and Lachnospiraceae are activators of Other. Clindamycin is a negative regulator of Other which expresses dominance over Other, Lachnospiraceae_other, and Lachnospiraceae.
- Clostridium_difficile: level 1 if S_7 = 1 and not (S_4 = 1); otherwise 0
   inputs: Clostridium_difficile (activates), Barnesiella (inhibits)
   Clostridium_difficile activates itself. Barnesiella is a negative regulator of Clostricium_difficile which also expresses dominance over it.
- Akkermansia : level 1 if S_11 = 1; otherwise 0
   inputs: Coprobacillus (activates)
   Akkermansia is activated by Coprobacillus.
- Enterobacteriaceae: level 1 if S_9 = 1; otherwise 0
   inputs: Enterobacteriaceae (activates)
   Enterobacteriaceae activates itself.
- Mollicutes: level 1 if S_10 = 1; otherwise 0
   inputs: Mollicutes (activates)
   Mollicutes activates itself.
- Clindamycin : level 1 if S_12 = 1; otherwise 0
   inputs: Clindamycin  (activates)
   Clindamycin activates itself.